Target: HLA-G
Organism: Homo sapiens
Identifier: P17693
Protein name: HLA class I histocompatibility antigen, alpha chain G

Regulation collected from pathway and interaction resources:
- LILRB1 (Leukocyte immunoglobulin-like receptor subfamily B member 1) acts on HLA-G [CellPhoneDB, HINT, HPRD, IntAct, SPIKE; PMID 12853576, 16455647, 24018270, 31273318, 31694909, 12874224, 9933109, 19583775, 16189514]
- KLRD1 (Natural killer cells antigen CD94) acts on HLA-G [HINT, HPRD, Ramilowski2015, SPIKE; PMID 18083576, 18332182, 18448674, 9405670, 16189514]
- Signalling regulators without a cited paper, each acts on HLA-G: ERBB2 [Ramilowski2015]
- Signalling regulators without a cited paper, each activates HLA-G: IDO1, IFNA1 [Wang]
- Signalling regulators without a cited paper, each inhibits HLA-G: RREB1 [Wang]
- IRF1 (Interferon regulatory factor 1) induces transcription of HLA-G [DoRothEA-A, ExTRI, HTRI, HTRIdb, TRRUST, DoRothEA confidence A; PMID 11087747, 19758196]
- CIITA (MHC class II transactivator) induces transcription of HLA-G [SIGNOR, TRRUST; PMID 11137218]
- GLI3 (Transcription activator GLI3) represses transcription of HLA-G [TRRUST, DoRothEA confidence D; PMID 23592762]
- HIF1A (Hypoxia-inducible factor 1-alpha) regulates transcription of HLA-G [HTRIdb; PMID 19828020]
- HIVEP2 (Transcription factor HIVEP2) induces transcription of HLA-G [TRRUST, DoRothEA confidence D; PMID 1409593]
- HSF1 (Heat shock factor protein 1) induces transcription of HLA-G [ExTRI, HOCOMOCO, JASPAR, TRRUST, DoRothEA confidence C; PMID 11005379]
- MYC (Myc proto-oncogene protein) induces transcription of HLA-G [SIGNOR, TRRUST, DoRothEA confidence D; PMID 8206526]
- MYCN (N-myc proto-oncogene protein) induces transcription of HLA-G [TRRUST, DoRothEA confidence D; PMID 8895520]
- PGR (Progesterone receptor) induces transcription of HLA-G [ExTRI, NTNU.Curated; PMID 16684846]
- RREB1 (Ras-responsive element-binding protein 1) represses transcription of HLA-G [ExTRI, NTNU.Curated; PMID 19890057]
- SP1 (Transcription factor Sp1) induces transcription of HLA-G [RegNetwork, TRED, TRRUST, DoRothEA confidence A; PMID 11137218]
- hsa-miR-152-3p targets the mRNA of HLA-G [miRTarBase; PMID 17847008, 26627200]
- hsa-miR-148a targets the mRNA of HLA-G [miR2Disease, miRTarBase; PMID 17847008]
- hsa-miR-148b targets the mRNA of HLA-G [miR2Disease, miRTarBase; PMID 17847008]
- hsa-miR-152-5p targets the mRNA of HLA-G [miRTarBase; PMID 26187665]
- hsa-miR-744-3p targets the mRNA of HLA-G [miRTarBase; PMID 32571994]
- Binding partners, no direction known: B2M [HINT, HPRD, SPIKE; PMID 10634787, 15718280, 16455647, 17056715, 18332182, 20122941, 24018270, 31273318, 31694909, 9228302, 16189514]; COPB1 [HPRD, SPIKE; PMID 12582157, 16713569]; HLA-A [HINT, IntAct, SPIKE; PMID 17353931, 33961781, 17145710]; HLA-G [BioGRID, DIP, HINT, HPRD, IntAct; PMID 12874224, 18550825, 16455647, 18339401, 20122941, 10190906, 12853576, 15670976, 9531263, 22802125, 28348268]; TAP1 [HPRD, SPIKE; PMID 9103419, 16189514]; TAP2 [HPRD, SPIKE; PMID 9103419, 16189514]

Intercellular roles and location: adhesion, cell adhesion, cell surface, cell surface ligand, extracellular, intracellular, ligand, plasma membrane, plasma membrane transmembrane, secreted, transmembrane, transmembrane predicted